EC 3.5.3.2: guanidinoacetase (BRENDA)
BRENDA pathways: arginine metabolism
KEGG pathways: Arginine and proline metabolism
MetaCyc pathways: L-arginine degradation IX (arginine:pyruvate transaminase pathway); L-arginine degradation VIII (arginine oxidase pathway); L-arginine degradation X (arginine monooxygenase pathway); L-arginine degradation XII

Protein in Pseudomonas sp.: studied in [Yorifuji 1983a, Yorifuji 1977, Tamai 1978, Yorifuji 1982, Yorifuji 1983b]
Natural substrates and products in Pseudomonas sp.: guanidinoacetate + H2O -> glycine + urea [Yorifuji 1983a, Yorifuji 1977, Tamai 1978, Yorifuji 1982, Yorifuji 1983b]
Substrates and products in Pseudomonas sp.: beta-guanidinopropionate, gamma-guanidinobutyrate, creatine, L-arginine and agmatine are no substrates [Yorifuji 1977]; 3-guanidinopropionate is no substrate [Yorifuji 1982]; 2-guanidinoethane sulfonate induces the enzyme but is no substrate [Yorifuji 1983b]
Metals and ions in Pseudomonas sp.: Ca2+ (CaCl2 1 mM in addition to 0.1 mM MnCl2, relative activity 134%) [Yorifuji 1977]; Co2+ (0.1 mM slight activation) [Yorifuji 1977]; Fe2+ (0.1 mM slight activation) [Yorifuji 1977]; Mg2+ (MgSO4 1 mM in addition to 0.1 mM MnCl2, relative activity 127%) [Yorifuji 1977]; Mn2+ (dependent, most potent activator) [Yorifuji 1977, Tamai 1978]; Ni2+ (0.1 mM slight activation) [Yorifuji 1977]
Activators (+) in Pseudomonas sp.: 2-mercaptoethanol (together with Mn2+) [Yorifuji 1977]; 4-aminobutyrate (5 mM, relative activity 106%) [Yorifuji 1977]; 4-Guanidinobutyrate (5 mM, relative activity 109%) [Yorifuji 1977]; 5,5'-dithiobis(2-nitrobenzoate) (0.1 mM, relative activity 138%) [Yorifuji 1977]; dithiothreitol [Yorifuji 1977]; N-ethylmaleimide (0.1 mM, relative activity 117%) [Yorifuji 1977]
Inhibitors (-) in Pseudomonas sp.: ATP (1.0 mM 50% inhibition) [Yorifuji 1977]; Co2+ (1 mM, plus 0.1 mM Mn2+ complete inhibition) [Yorifuji 1977]; Cu2+ (1 mM plus 0.1 mM Mn2+ complete inhibition) [Yorifuji 1977]; EDTA (complete loss of activity, fully restored with Mn2+) [Yorifuji 1977]; Fe2+ (1 mM, plus 0.1 mM Mn2+ partial inhibition, relative activity 40%) [Yorifuji 1977]; Ni2+ (1 mM, plus 0.1 mM Mn2+ complete inhibition) [Yorifuji 1977]; p-chloromercuribenzoate [Yorifuji 1977, Tamai 1978]; Zn2+ (1 mM, plus 0.1 mM Mn2+ complete inhibition) [Yorifuji 1977]
Ki in Pseudomonas sp.: 1 mM for ATP [Yorifuji 1977]
KM in Pseudomonas sp.: 9.1 mM for Guanidinoacetate [Yorifuji 1977]
kcat in Pseudomonas sp.: 54.1 s-1 for Guanidinoacetate [Yorifuji 1977]
Specific activity in Pseudomonas sp.: 63.7 µmol/min/mg [Yorifuji 1977]
Subunits in Pseudomonas sp.: tetramer (4 * 38000, SDS-PAGE) [Yorifuji 1983a, Yorifuji 1977]
Molecular weight in Pseudomonas sp.: 38000 Da (4 * 38000, SDS-PAGE) [Yorifuji 1983a, Yorifuji 1977]; 160000 Da (gel filtration, BioGel P-200) [Yorifuji 1977]; 163000 Da (gel filtration) [Yorifuji 1977]; 165000 Da (gel filtration, disc gel electrophoreisis) [Yorifuji 1977]
pH optimum in Pseudomonas sp.: 9-9.5 [Yorifuji 1977]
Storage in Pseudomonas sp.: -15°C, 20 mM Tris-HCl buffer, pH 8, 1.0 mM 2-mercaptoethanol, 0.1 mM MnCl2, 6months without loss of activity [Yorifuji 1977]; 4°C, 10 mM Tris-HCl buffer, pH 8, 10 mM 2-mercaptoethanol, 1.0 mM MnCl2, 70% saturated ammonium sulfate, crystalline enzyme can be stored for at least 2 months without serious loss in activity, without added Mn2+ or 2-mercaptoethanol activity rapidly lost with a half-life of about 3 days [Yorifuji 1977]
Crystal structure in Pseudomonas sp.: colorless needles [Yorifuji 1977]

Protein in Corynebacterium sp.: studied in [Shirokane 1987]; N-19-1 [Shirokane 1986]
Natural substrates and products in Corynebacterium sp.: guanidinoacetate + H2O -> glycine + urea [Shirokane 1987, Shirokane 1986]
Substrates and products in Corynebacterium sp.: 3-guanidinopropionate + H2O -> 3-aminopapanoate + urea [Shirokane 1986]; guanidine, methylguanidine, ethylguanidine, n-propylguanidine, L-arginine, N-acetyl-L-arginine, L-argininate, agmatine, creatine, creatinine and guanidinosuccinate are no substrates [Shirokane 1986]
Metals and ions in Corynebacterium sp.: Mn2+ [Shirokane 1986]; Ni2+ [Shirokane 1986]; Zn2+ (restores activity of 1,10-phenanthroline treated enzyme) [Shirokane 1986]
Activators (+) in Corynebacterium sp.: 2-mercaptoethanol (1 mM, activity 102%) [Shirokane 1986]
Inhibitors (-) in Corynebacterium sp.: 1,10-phenanthroline [Shirokane 1986]; 8-hydroxyquinoline [Shirokane 1986]; Fe2+ (1 mM, plus 0.1 mM Mn2+ partial inhibition, relative activity 40%) [Shirokane 1986]; glycine (competitive inhibition) [Shirokane 1986]; Hg2+ [Shirokane 1986]; Iodine [Shirokane 1986]; n-butylguanidine [Shirokane 1986]; n-Decylamine [Shirokane 1986]; n-dodecylamine [Shirokane 1986]; n-octylamine [Shirokane 1986]; n-propylguanidine [Shirokane 1986]; p-chloromercuribenzoate [Shirokane 1986]
KM in Corynebacterium sp.: 16 mM for Guanidinoacetate [Shirokane 1986]
Specific activity in Corynebacterium sp.: 25.8 µmol/min/mg [Shirokane 1986]
Subunits in Corynebacterium sp.: tetramer (4 * 38000, SDS-PAGE) [Shirokane 1986]
Molecular weight in Corynebacterium sp.: 38000 Da (4 * 38000, SDS-PAGE) [Shirokane 1986]; 150000 Da (gel filtration) [Shirokane 1986]
pH optimum in Corynebacterium sp.: 9-9.5 [Shirokane 1986]
Temperature optimum in Corynebacterium sp.: 55 °C [Shirokane 1986]
pH stability in Corynebacterium sp.: 6-10.5 (stable in this range at 30°C for 1 h) [Shirokane 1986]
Application in Corynebacterium sp.: medicine (enzymic determination of guanidinoacetic acid in urine, guanidinoacetic acid decreases in patients with kidney disease or patients who have undergone kidney transplantation, low amount of guanidinoacetic acid in urine is an indicator of renal dysfunction) [Shirokane 1987, Shirokane 1986]

Protein in Flavobacterium sp.: studied in [Yorifuji 1977]; F. sp. GE-1 [Yorifuji 1979, Shirokane 1986]
Natural substrates and products in Flavobacterium sp.: guanidinoacetate + H2O -> glycine + urea [Yorifuji 1977, Shirokane 1986]; guanidinoacetate + H2O => glycine + urea [Yorifuji 1979]
Substrates and products in Flavobacterium sp.: 3-guanidinopropionate + H2O -> 3-aminopapanoate + urea [Yorifuji 1979, Shirokane 1986]; N-amidinoalanine, L-arginine, agmatine and creatine are no substrates [Yorifuji 1979]
Metals and ions in Flavobacterium sp.: Co2+ [Yorifuji 1977, Yorifuji 1979]; Zn2+ (restores activity of 1,10-phenanthroline treated enzyme) [Yorifuji 1979, Shirokane 1986]
Inhibitors (-) in Flavobacterium sp.: p-chloromercuribenzoate [Yorifuji 1977, Yorifuji 1979, Shirokane 1986]; 1,10-phenanthroline [Yorifuji 1979, Shirokane 1986]; DTNB (inhibits the reaction slightly) [Yorifuji 1979]
KM in Flavobacterium sp.: 15 mM for Guanidinoacetate [Yorifuji 1979]
kcat in Flavobacterium sp.: 60.2 s-1 for Guanidinoacetate [Yorifuji 1979]
Specific activity in Flavobacterium sp.: 190 µmol/min/mg [Yorifuji 1979]
Subunits in Flavobacterium sp.: tetramer [Yorifuji 1977, Shirokane 1986]; tetramer (4 * 70000, SDS-PAGE) [Yorifuji 1979]
Molecular weight in Flavobacterium sp.: 70000 Da (4 * 70000, SDS-PAGE) [Yorifuji 1979]; 281000 Da (gel filtration, disc gel electrophoreisis) [Yorifuji 1979]; 281000 Da [Shirokane 1986]
pH optimum in Flavobacterium sp.: 8-8.5 [Yorifuji 1979]
pH range in Flavobacterium sp.: 4-11 [Yorifuji 1979]
pH stability in Flavobacterium sp.: 5.5-10 (stable in this range) [Yorifuji 1979]

Protein in Pseudomonas putida: ATCC 12633 [Yorifuji 1983a]; studied in [Roche 1950, Yorifuji 1977, Tamai 1978, Yorifuji 1979, Yorifuji 1982, Shirokane 1986, Yorifuji 1983b]
Natural substrates and products in Pseudomonas putida: guanidinoacetate + H2O -> glycine + urea [Yorifuji 1983a, Roche 1950, Yorifuji 1977, Tamai 1978, Yorifuji 1979, Yorifuji 1982, Shirokane 1986, Yorifuji 1983b]
Substrates and products in Pseudomonas putida: 4-guanidinobutyrate + H2O -> 4-aminobutanoate + urea [Roche 1950, Yorifuji 1979, Shirokane 1986]
Specific activity in Pseudomonas putida: 0.39 µmol/min/mg (ATCC 12633, GA induced) [Yorifuji 1983a]
pH optimum in Pseudomonas putida: 7.8 [Roche 1950]

Protein in Pseudomonas sp. ATCC 14676: studied in [Yorifuji 1983a, Yorifuji 1977, Tamai 1978, Yorifuji 1982, Yorifuji 1983b]
Natural substrates and products in Pseudomonas sp. ATCC 14676: guanidinoacetate + H2O -> glycine + urea [Yorifuji 1983a, Yorifuji 1977, Tamai 1978, Yorifuji 1982, Yorifuji 1983b]
Substrates and products in Pseudomonas sp. ATCC 14676: beta-guanidinopropionate, gamma-guanidinobutyrate, creatine, L-arginine and agmatine are no substrates [Yorifuji 1977]; 3-guanidinopropionate is no substrate [Yorifuji 1982]; 2-guanidinoethane sulfonate induces the enzyme but is no substrate [Yorifuji 1983b]

Protein in Corynebacterium sp. N-19-1: N-19-1 [Shirokane 1986]
Natural substrates and products in Corynebacterium sp. N-19-1: guanidinoacetate + H2O -> glycine + urea [Shirokane 1986]
Substrates and products in Corynebacterium sp. N-19-1: 3-guanidinopropionate + H2O -> 3-aminopapanoate + urea [Shirokane 1986]; guanidine, methylguanidine, ethylguanidine, n-propylguanidine, L-arginine, N-acetyl-L-arginine, L-argininate, agmatine, creatine, creatinine and guanidinosuccinate are no substrates [Shirokane 1986]

Protein in Penicillium roqueforti: studied in [Yorifuji 1977, Shirokane 1986]
Natural substrates and products in Penicillium roqueforti: guanidinoacetate + H2O -> glycine + urea [Yorifuji 1977, Shirokane 1986]

References:
[Yorifuji 1983a] Yorifuji, T.; Kobayashi, T.; Tabuchi, A.; Shiritani, Y.; Yonaha, K. Distribution of amidinohydrolases among Pseudomonas and comparative studies of some purified enzymes by one-dimensional peptide mapping (1983), Agric. Biol. Chem., 47, 2825-2830.
[Roche 1950] Roche, J.; Lacombe, G. Sur la specificite de certaines deguanidases bacteriennes generatrices d'uree et sur l'argininedihydrolase (1950), Biochim. Biophys. Acta, 6, 210-216.
[Yorifuji 1977] Yorifuji, T.; Tamai, H.; Usami, H. Purification, crystallisation and properties of Mn2+ dependent guanidinoacetate amidinohydrolase from a Pseudomonas (1977), Agric. Biol. Chem., 41, 959-966.
[Tamai 1978] Tamai, H.; Usami, H.; Yorifuji, T. Role of thiol groups in Mn2+ dependent guanidinoacetate amidinohydrolase (1978), Agric. Biol. Chem., 42, 1295-1296.
[Yorifuji 1979] Yorifuji, T.; Komaki, N.; Oketani, K.; Entani, E. Guanidinoacetate amidinohydrolase from a Flavobacterium. Purification, crystallization and properties (1979), Agric. Biol. Chem., 43, 55-62.
[Shirokane 1987] Shirokane, Y.; Utsushikawa, M.; Nakajima, M. A new enzymic determination of guanidinoacetic acid in urine (1987), Clin. Chem., 33, 394-397.
[Yorifuji 1982] Yorifuji, T.; Shiritani, Y. Gratuitous induction of two omega-guanidino acid amidinohydrolases in Pseudomonas sp. ATCC 14676 by taurocyamine and 3-guanidinopropionate (1982), Agric. Biol. Chem., 46, 317-318.
[Shirokane 1986] Shirokane, Y.; Nakayima, M. Purification and some properties of guanidinoacetate amidinohydrolase produced by Corynebacterium sp. (1986), J. Ferment. Technol., 64, 29-36.
[Yorifuji 1983b] Yorifuji, T.; Shiritani, Y.; Eguchi, S.; Yonaha, K. Taurocyamine-utilizing mutants from a wild-type strain of Pseudomonas (1983), J. Appl. Biochem., 5, 375-381.